Regulator: TLE4
Type: protein
Organism: Homo sapiens
Identifier: Q04727
Protein name: Transducin-like enhancer protein 4

Targets:
1. TLE4 down-regulates the activity of PAX2 by binding. PMID 25631048
2. TLE4 is a component of PAX2/TLE4 (complex). PMID 16631587